Zeranol
Danio rerio, Comparative Toxicogenomics Database, MeSH D015029

Zeranol results in increased activity of protein:
- esr1, esr2a, esr2b (PMID 22045033)
